Topbp1 (MGI:MGI:1920018)
GO-CAM causal activity model. Organism: Mus musculus.

Annotated activities:
- Topbp1 acts causally upstream of or within reciprocal meiotic recombination [PMID 14718568]
Other statements:
- Topbp1 (located in condensed nuclear chromosome) [PMID 14718568]
- Topbp1 (located in male germ cell nucleus (part of spermatocyte)) [PMID 17696610]